zar1 (ZFIN:ZDB-GENE-030818-1)
Organism: Danio rerio
Type: Gene Ontology causal activity model

Annotated activities:
- zar1 has mRNA binding [PMID 27913641]
- zar1 acts causally upstream of or within positive regulation of oogenesis [PMID 27913641]
- zar1 acts causally upstream of or within negative regulation of translation [PMID 27913641]
- zar1 has protein binding; input pabpc1l [PMID 27913641]
- zar1 has protein binding; input eif4enif1 [PMID 27913641]
- zar1 has protein binding; input vtg4 [PMID 27913641]
- zar1 has protein binding; input cpeb1b [PMID 27913641]
- zar1 has translation repressor activity [PMID 27913641]